Organism: Virgaria nigra NBRC 9238

Genes, in cluster order
- vniC (XRH77132.1; 419 aa, -): geranylgeranyl pyrophosphate synthase VniC
- vniA (XRH77130.1; 591 aa, -): terpene synthase VniA
- vniB (XRH77131.1; 524 aa, +): cytochrome P450 monooxygenase VniB

References: PMID 39489701

The cluster makes (-)-vinigrol (FunBGCs FBGC00798).